# Argininosuccinate lyase (gene ARGH, UniProt Q182I5, HMDBP12588); also called ASAL, Arginosuccinase

Organism: Clostridioides difficile 630
EC: 4.3.2.1
Domains: Lyase_1 (PF00206), ASL_C2 (PF14698)

## Reactions
reaction R01086 (experimental data)

## Pathways
Alanine, aspartate and glutamate metabolism (map00250); Arginine biosynthesis (map00220); Biosynthesis of amino acids (map01230); Biosynthesis of secondary metabolites (map01110); L-arginine biosynthesis

## Associated metabolites
Carbamoyl

## Gene Ontology
Biological process: arginine biosynthetic process via ornithine
Cellular component: cytoplasm
Molecular function: argininosuccinate lyase activity

## References
PMID 16804543